# Pcdhga2
Organism: Mus musculus

Ligands in cell-cell communication lists:
Pcdhga2: listed by CellChatDB v2, ConnectomeDB2025; PCDH signalling; cell-cell contact; PMID 35253643, 32694982, 25171406